Reaction: beta-D-GlcNAc-(1->4)-Mur2Ac(oyl-L-Ala-gamma-D-O-P-Glu-L-Lys-D-Ala-D-Ala)-diphospho-ditrans,octacis-undecaprenol + Ammonia <=> Undecaprenyl-diphospho-N-acetylmuramoyl-(N-acetylglucosamine)-L-alanyl-D-isoglutaminyl-L-lysyl-D-alanyl-D-alanine + Orthophosphate
KEGG reaction R12331

## Equation
beta-D-GlcNAc-(1->4)-Mur2Ac(oyl-L-Ala-gamma-D-O-P-Glu-L-Lys-D-Ala-D-Ala)-diphospho-ditrans,octacis-undecaprenol + Ammonia <=> Undecaprenyl-diphospho-N-acetylmuramoyl-(N-acetylglucosamine)-L-alanyl-D-isoglutaminyl-L-lysyl-D-alanyl-D-alanine + Orthophosphate

## Compounds
Orthophosphate (C00009, H3PO4)
Ammonia (C00014, NH3)
Undecaprenyl-diphospho-N-acetylmuramoyl-(N-acetylglucosamine)-L-alanyl-D-isoglutaminyl-L-lysyl-D-alanyl-D-alanine (C05894, C94H157N9O25P2)
beta-D-GlcNAc-(1->4)-Mur2Ac(oyl-L-Ala-gamma-D-O-P-Glu-L-Lys-D-Ala-D-Ala)-diphospho-ditrans,octacis-undecaprenol (C22083, C94H157N8O29P3)

## Enzymes
lipid II isoglutaminyl synthase (glutamine-hydrolysing) (EC 6.3.5.13)

## Comment
a part of multi-step reaction (see R05030, R00256+R12330+R12331)
